Bouchnita2019 - A multiscale model to design therapeutic strategies that overcome drug resistance to tyrosine kinase inhibitors in multiple myeloma (BioModels MODEL1912170004)

Publication: PMID 31809782

Drug resistance (DR) is a phenomenon characterized by the tolerance of a disease to pharmaceutical treatment. In cancer patients, DR is one of the main challenges that limit the therapeutic potential of the existing treatments. Therefore, overcoming DR by restoring the sensitivity of cancer cells would be greatly beneficial. In this context, mathematical modeling can be used to provide novel therapeutic strategies that maximize the efficiency of anti-cancer agents and potentially overcome DR. In this paper, we present a new multiscale model devoted to the interaction of potential treatments with multiple myeloma (MM) development. In this model, MM cells are represented as individual objects that move, divide, and die by apoptosis. The fate of each cell depends on intracellular and extracellular regulation, as well as the administered treatment. The model is used to explore the combined effects of a tyrosine-kinase inhibitor (TKI) with a pentose phosphate pathway (PPP) inhibitor. We use numerical simulations to tailor effective and safe treatment regimens that may eradicate the MM tumors. The model suggests that an interval for the daily dose of the PPP inhibitor can maximize the responsiveness of MM cells to the treatment with TKIs. Then, it demonstrates that the combination of high-dose pulsatile TKI treatment with high-dose daily PPP inhibitor therapy can potentially eradicate the tumor.The predictions of numerical simulations using such a model can be considered as testable hypotheses in future pre-clinical experiments and clinical studies.

Compartments: compartment (size 1)

Species
- Ei: initial 1
- Ti: initial 1
- Ni: initial 1
- Di: initial 1
- Ai: initial 1
- Gf: initial 1
- GF: initial 1
- Ie: initial 1
- I0: initial 1
- Ae: initial 1

Reactions
1. Upregulation of signalling by concentration of EGFR/ERK signalling and Blocking of signalling by external EGFR inhibitors: (nothing) => Ei
   modifiers: Gf, Ie
   rate = compartment * Function_for_Upregulation_of_signalling_by_concentration_of_EGFR_ERK_signalling(alpha_1, Gf, xi_t, E_0, Ei, beta_1, Ie)
2. Inactivation of ERK: Ei => (nothing)
   rate = compartment * Function_for_inactivation_of_ERK(d1, Ei)
3. Activation of transcription factor in nucleous: (nothing) => Ti
   modifier: Ei
   rate = compartment * Function_for_activation_of_transcription_factor_in_nucleous(alpha_2, Ei, T_0, Ti)
4. Inactivation of transcription factor in nucleous: Ti => (nothing)
   rate = compartment * Function_for_inactivation_of_transcription_factor_in_nucleous(d2, Ti)
5. Production of NADPH by reduction of NADP+ and resistance to EGFR inhibitors: (nothing) => Ni
   modifier: Ie
   rate = compartment * Function_for_production_of_NADPH_by_reduction_of_NADP__and_resistance_to_EGFR_inhibitors(beta_3, N_0, Ni, alpha_3, Ie, xi_t)
6. Reduction of NADPH by PPI and due to oxidation: Ni => (nothing)
   rate = compartment * k1 * Ni
   with k1 = 0.1
7. Accumulation of intracellular 6-AN by the cell: (nothing) => Ai
   modifier: Ae (raises the rate)
   rate = compartment * Function_for_accumulation_of_intracellular_6_AN_by_the_cell(alpha_5, Ae)
8. Degradation of intracellular 6-AN by the cell: Ai => (nothing)
   rate = compartment * Function_for_degradation_of_intracellular_6_AN_by_the_cell(d5, Ai)
9. Formation of epidermal growth factor: (nothing) => Gf
   rate = compartment * Function_for_formation_of_epidermal_growth_factor(D_gf, Gf)
10. Removal of epidermal growth factor: GF => (nothing)
   rate = compartment * Function_for_removal_of_epidermal_growth_factor(W_gf, GF, b1)
11. Increase the concentration of EGF inhibitor: (nothing) => Ie
   rate = compartment * Function_for_Increase_the_concentration_of_EGF_inhibitor(D_ie, Ie)
12. Decrease in the concentration of inhibitor of EGF: Ie => (nothing)
   rate = compartment * Function_for_Decrease_in_the_concentration_of_inhibitor_of_EGF(W_ie, Ie, b2)
13. increase in the inhibitor based treatment protocol: (nothing) => I0
   rate = compartment * Function_for_increase_in_the_inhibitor_based_treatment_protocol(m1, I)
14. Decrease in inhibition based treatment protocol: I0 => (nothing)
   rate = compartment * Function_for_Decrease_in_inhibition_based_treatment_protocol(n1, I0)
15. increase in 6-AN: (nothing) => Ae
   rate = compartment * Function_for_increase_in_6_AN(m2, A)
16. Decrease in 6-AN: Ae => (nothing)
   rate = compartment * Function_for_decrease_in_6_AN(n2, Ae)

Functions
- Function_for_Upregulation_of_signalling_by_concentration_of_EGFR_ERK_signalling(alpha1, Gf, xi_t, E_0, Ei, beta_1, Ie) = alpha1 * Gf * xi_t * (E_0 - Ei) / (1 + beta_1 * Ie * xi_t)
- Function_for_inactivation_of_transcription_factor_in_nucleous(d2, Ti) = d2 * Ti
- Function_for_inactivation_of_ERK(d_1, Ei) = d_1 * Ei
- Function_for_production_of_NADPH_by_reduction_of_NADP__and_resistance_to_EGFR_inhibitors(beta_e, N_0, Ni, alpha_3, Ie, xi_t) = beta_e * (N_0 - Ni) + alpha_3 * Ie * xi_t * (N_0 - Ni)
- Function_for_degradation_of_intracellular_6_AN_by_the_cell(d5, Ai) = d5 * Ai
- Function_for_formation_of_epidermal_growth_factor(D_gf, GF) = D_gf * GF
- Function_for_accumulation_of_intracellular_6_AN_by_the_cell(alpha_5, Ae) = alpha_5 * Ae
- Function_for_activation_of_transcription_factor_in_nucleous(alpha_2, Ei, T_0, Ti) = alpha_2 * Ei * (T_0 - Ti)
- Function_for_decrease_in_6_AN(n2, Ae) = n2 * Ae
- Function_for_Increase_the_concentration_of_EGF_inhibitor(D_ie, Ie) = D_ie * Ie
- Function_for_increase_in_the_inhibitor_based_treatment_protocol(m1, I) = m1 * I
- Function_for_removal_of_epidermal_growth_factor(W_gf, GF, b1) = W_gf * GF + b1 * GF
- Function_for_Decrease_in_the_concentration_of_inhibitor_of_EGF(W_ie, Ie, b2) = W_ie * Ie + b2 * Ie
- Function_for_Decrease_in_inhibition_based_treatment_protocol(n1, I0) = n1 * I0
- Function_for_increase_in_6_AN(m2, A) = m2 * A

Parameters
D_gf = 0.86; D_ie = 1.5; W_gf = 0.05; W_ie = 0.05; b1 = 0.001; b2 = 0.001; m1 = 0.0045; m2 = 0.0315; n2 = 0.0215; n1 = 0.00277; alpha_1 = 0.08; d1 = 0.001
beta_1 = 5; alpha_2 = 0.2; d2 = 0.1; beta_3 = 0.1; alpha_3 = 1; gamma_3 = 0.3; d3 = 0.1; alpha_4_1 (alpha_4) = 0.2; E_0 = 1; T_0 = 1; N_0 = 1; d5 = 1
A = 1; I = 1; k1 = 1; xi_t = 1; alpha_5 = 1